Transcriptome Profiles of Carcinoma-in-Situ and Invasive Non-Small Cell Lung Cancer as Revealed by SAGE
Transcriptome Profiles of Carcinoma-in-Situ and Invasive Non-Small Cell Lung Cancer as Revealed by SAGE. Kim M. Lonergan, et al. PLoS One. 2010;5(2):e9162. PMC2820080, F5

A. Venn diagram of up-regulated SAGE tags and corresponding IPA mapped IDs for the CIS and SCC datasets. (See and for description of up-regulated tags in the CIS and SCC datasets, respectively.) B. IPA pathway graphical representation for the CIS over BE_PC dataset (80 unique IDs displayed in green; 58 shared IDs displayed in gray), and the SCC over BE_PC dataset (112 unique IDs displayed in red; 58 shared IDs displayed in gray). Gene products are positioned according to subcellular localization. Only direct connections (i.e., direct physical contact between two molecules) among the individual gene products are shown for clarity of presentation; lines indicate protein-protein binding interactions, and arrows refer to “acts on” interactions such as proteolysis, expression, and protein-DNA/RNA interactions. Eleven genes were detected at levels 20-fold or greater in the CIS over BE_PC dataset relative to the invasive cancer dataset (indicated by dark green), and 10 genes were detected at levels 20-fold or greater in the SCC over BE_PC dataset relative to the CIS dataset (indicated by dark red).

Possible Homo sapiens genes, matched automatically to the figure's text: IDS, PLAT, PC, RARRES2, ECE2, PHYHIP, PSMD2, ALDOC
